MNXR169733: reaction in the MetaNetX namespace

Reaction: adenosine 5'-tetraphosphate (MNXM1906) + 2 H(+) (MNXM1) + ADP (MNXM40333) = P(1),P(6)-bis(5'-adenosyl) hexaphosphate (MNXM2551) + H2O (WATER)
Mass and charge balanced.

The same reaction in each source database:
- Rhea 51724: P(1),P(6)-bis(5'-adenosyl) hexaphosphate + H2O = adenosine 5'-tetraphosphate + ADP + 2 H(+)
